Type: metabolite

Targets:
CatSper1 [CATSPER1] (activator, full agonist, non-selective; pEC50 6.3; human; PMID 21412339)
CatSper2 [CATSPER2] (activator, full agonist; pEC50 6.3; human; PMID 21412339)
CatSper3 [CATSPER3] (activator, full agonist; pEC50 6.3; human; PMID 21412339)
CatSper4 [CATSPER4] (activator, full agonist; pEC50 6.3; human; PMID 21412339)

Ligand: PGF1α